Caption: Schema of infection and neopterin (NP) and total biopterin (BP) biosynthetic pathway. NP is produced by activated monocytes and macrophages (MΦ) after the conversion of guanosine triphosphate (GTP) to 7,8-dihydroneopterin triphosphate (NH2TP) via GTP cyclohydrolase I (GCH). GCH mRNA expression is induced by IFN-γ released from activated Th1s and other cells. Tetrahydrobiopterin (BH4) is produced from NH2TP via several enzymatic reactions, including 6-pyruvoyl tetrahydropterin synthase (PTPS). BH4 is then oxidized to dihydrobiopterin (BH2), and the final oxidation product is biopterin (BP). IFN-γ, interferon-γ; Th1, helper T lymphocyte
Paper: Comparative Study of Blood Neopterin and Biopterins in Patients with COVID-19 and Secondary Bacterial Infection. Tomohiro Eguchi, et al. J Clin Med. 2024 Aug;13(15). PMC11312689, F1
Pathway figure: Schema of infection and neopterin (NP) and total biopterin (BP) biosynthetic pathway
